# Midazolam
KEGG drug group DG00920

## Class
* Neuropsychiatric agent
* DG01835  Benzodiazepine sedative-hypnotics
* DG01567  GABA-A receptor agonist
* DG03199  Antiepileptic agent
* Metabolizing enzyme substrate
* DG01633  CYP3A/CYP3A4 substrate
* DG02913  CYP3A4 substrate

## Members
* D00550  Midazolam (JAN/USP/INN)  <JP/US>
* D00696  Midazolam hydrochloride (USAN)  <US>
* D05028  Midazolam maleate (USAN)

## Comment
* ATC code: N05CD08
